A lipid-related gene of Rattus norvegicus (LIPID MAPS Proteome Database).

EC Number: 3.1.1.47
Summary: subunit of the brain intracellular platelet-activating factor acetylhydrolase, which is composed of alpha1, alpha2, and beta subunits [RGD, Feb 2006]
Catalytic Activity: 1-alkyl-2-acetyl-sn-glycero-3-phosphocholine + H(2)O = 1-alkyl-sn-glycero-3-phosphocholine + acetate.
Function: Inactivates PAF by removing the acetyl group at the sn-2 position. This is a catalytic subunit.
Similarity: Belongs to the 'GDSL' lipolytic enzyme family. Platelet-activating factor acetylhydrolase IB beta/gamma subunits subfamily
Similarity: Belongs to the 'GDSL' lipolytic enzyme family. Platelet-activating factor acetylhydrolase IB beta/gamma subunits subfamily. {ECO:0000305}.
Subcellular Location: Cytoplasm .
Subcellular Location: Cytoplasm {ECO:0000250}.
Subunit: Cytosolic PAF-AH IB is formed of three subunits of 45 kDa (alpha), 30 kDa (beta) and 29 kDa (gamma). The catalytic activity of the enzyme resides in the beta and gamma subunits, whereas the alpha subunit has regulatory activity. Trimer formation is not essential for the catalytic activity.
Tissue Specificity: Expressed in heart, brain, spleen, lung, liver, kidney and testis. Not expressed in skeletal muscle.
KEGG pathways: Ether lipid metabolism; Metabolic pathways
GO function: 1-alkyl-2-acetylglycerophosphocholine esterase activity (IEA); platelet-activating factor acetyltransferase activity (IDA); protein heterodimerization activity (IPI); protein homodimerization activity (IDA)
GO process: brain development (IEP); lipid catabolic process (IEA); positive regulation of macroautophagy (IEA); spermatogenesis (IEA)
GO component: cytosol (IDA); extracellular vesicular exosome (IEA); nucleolus (IEA); plasma membrane (IEA)
Domains: SGNH_hydro-type_esterase_dom

The entry described above is Pafah1b2, platelet-activating factor acetylhydrolase 1b, catalytic subunit 2 (Rattus norvegicus).